EC 1.14.13.B28: monooxygenase CYP119A2 (BRENDA)
Reaction: Styrene + NADH + H+ + O2 = styrene epoxide + NAD+ + H2O
Class: Oxidoreductases > Acting on paired donors, with incorporation or reduction of molecular oxygen > With NADH or NADPH as one donor, and incorporation of one atom of oxygen into the other donor
Synonyms: P450st

Protein:
- Saccharolobus solfataricus, Sulfolobus acidocaldarius, Sulfolobus acidocaldarius DSM 639 [McLean 1998, Rabe 2008, Wright 1996]
- cyp119 (Q55080); Sulfolobus acidocaldarius, Sulfolobus acidocaldarius ATCC 33909 [Honda 2018]
- cyp119 (Q972I2); Sulfurisphaera tokodaii, Sulfurisphaera tokodaii 7 [Matsumura 2011, Hayakawa 2014, Oku 2004]

Reaction and mechanism:
- styrene + NADH + H+ + O2 = styrene epoxide + NAD+ + H2O (sequential mechanism. Both styrene and NADH bind to the enzyme before any product is released); Sulfurisphaera tokodaii [Matsumura 2011]

Natural substrates and products:
- styrene + NADH + H+ + O2 -> styrene epoxide + NAD+ + H2O; Sulfurisphaera tokodaii, Sulfurisphaera tokodaii 7 [Hayakawa 2014]

Substrates and products:
- electron-transfer reaction between the electrode and heme iron. Direct electrochemistry of P450st in a didodecyldimethylammonium bromide film on a plastic formed carbon electrode is demonstrated. A quasi-reversible redox response is observed at temperatures of up to 80°C; Sulfurisphaera tokodaii, Sulfurisphaera tokodaii 7 [Oku 2004]
- the enzyme also catalyzes hydrogen peroxide-driven ethylbenzene hydroxylation. The ethylbenzene hydroxylation activity is higher than the styrene epoxidation activity, maybe due to a difference in the binding affinity of the two substrates. The rate-limiting steps of ethylbenzene hydroxylation and styrene epoxidation are the same, and may be any step before formation of the active oxidant; Sulfurisphaera tokodaii, Sulfurisphaera tokodaii 7 [Hayakawa 2014]
- the initial activities of CYP119 in the presence of tert-butyl hydroperoxide and cumene hydroperoxide are two- and fivefold higher than that observed with H2O2. tert-Butyl hydroperoxide increases both turnover rate and the stability of the enzyme under the oxidizing reaction conditions; Sulfolobus acidocaldarius, Sulfolobus acidocaldarius DSM 639 [Rabe 2008]
- styrene + cumen hydroperoxide -> styrene epoxide + ?; Sulfolobus acidocaldarius, Sulfolobus acidocaldarius DSM 639 [Rabe 2008]
- styrene + NADH + H+ + O2 -> styrene epoxide + NAD+ + H2O (the initial rate of catalysis with NADH is slightly higher than with NADPH); Sulfurisphaera tokodaii, Sulfurisphaera tokodaii 7 [Matsumura 2011]
- styrene + NADPH + H+ + O2 -> styrene epoxide + NADP+ + H2O (the initial rate of catalysis with NADH is slightly higher than with NADPH); Sulfurisphaera tokodaii, Sulfurisphaera tokodaii 7 [Matsumura 2011]
- styrene + tert-butyl hydroperoxide -> styrene epoxide + ?; Sulfolobus acidocaldarius, Sulfolobus acidocaldarius DSM 639 [Rabe 2008]

Cofactors:
- cytochrome P-450; Sulfurisphaera tokodaii [Hayakawa 2014]
- heme (containing a FeIII/FeII couple); Sulfurisphaera tokodaii [Hayakawa 2014]
- heme (electron-transfer reaction between the electrode and heme iron); Sulfurisphaera tokodaii [Oku 2004]
- heme (sequence contains the consensus heme-binding sequence Phe-Gly-Xaa-Gly-Xaa-His-Xaa-Cys-Xaa-Gly-Xaa3-Ala-Arg-Xaa-Glu); Saccharolobus solfataricus [Wright 1996]
- heme (substrate free oxidized form of the protein shows a Soret maximum at 415 nm and visible bands at 533 and 566 nm. In the reduced form the Soret band blue shifts to 410 nm); Saccharolobus solfataricus [McLean 1998]
- NADH; Sulfurisphaera tokodaii [Hayakawa 2014]
- NADH (the initial rate of catalysis with NADH is slightly higher than with NADPH); Sulfurisphaera tokodaii [Matsumura 2011]
- NADPH (the initial rate of catalysis with NADH is slightly higher than with NADPH); Sulfurisphaera tokodaii [Matsumura 2011]

Metals and ions:
- Iron (a FeIII/FeII couple in the heme cofactor of cytochrome P-450); Sulfurisphaera tokodaii [Hayakawa 2014]

KM:
- 0.29 mM for Styrene (pH 7, 25°C, wild-type enzyme); Sulfurisphaera tokodaii [Matsumura 2011]
- 0.52 mM for Styrene (pH 7, 25°C, mutant enzyme delLL151-E156); Sulfurisphaera tokodaii [Matsumura 2011]
- 13 mM for NADH (pH 7, 25°C, wild-type enzyme); Sulfurisphaera tokodaii [Matsumura 2011]
- 7 mM for NADH (pH 7, 25°C, mutant enzyme delLL151-E156); Sulfurisphaera tokodaii [Matsumura 2011]
- 9.2 mM for Styrene (cosubstrate tert-butyl hydroperoxide, pH 8.5, 70°C); Sulfolobus acidocaldarius [Rabe 2008]

kcat:
- 0.000057 s-1 for Styrene (pH 7, 25°C, mutant enzyme delLL151-E156); Sulfurisphaera tokodaii [Matsumura 2011]
- 0.000061 s-1 for Styrene (pH 7, 25°C, wild-type enzyme); Sulfurisphaera tokodaii [Matsumura 2011]
- 0.000076 s-1 for NADH (pH 7, 25°C, wild-type enzyme); Sulfurisphaera tokodaii [Matsumura 2011]
- 0.000079 s-1 for NADH (pH 7, 25°C, mutant enzyme delLL151-E156); Sulfurisphaera tokodaii [Matsumura 2011]
- 0.0087 s-1 for Styrene (pH 7.5, 25°C); Sulfurisphaera tokodaii [Hayakawa 2014]
- 1.3 s-1 for Styrene (cosubstrate tert-butyl hydroperoxide, pH 8.5, 70°C); Sulfolobus acidocaldarius [Rabe 2008]

Function:
- malfunction (the F310A/A320Q mutant catalyzes styrene epoxidation via the peroxide shunt pathway more efficiently than wild-type P450st in neutral solutions); Sulfurisphaera tokodaii [Hayakawa 2014]
- metabolism (styrene epoxidation via the peroxide shunt pathway); Sulfurisphaera tokodaii [Hayakawa 2014]
- physiological function (cytochrome P450 from the thermoacidophilic crenarchaeon Sulfolobus tokodaii strain 7 (P450st) is a thermophilic cytochrome P450 that shows high tolerance of harsh conditions and is capable of catalyzing some peroxygenase reactions. Both hydrogen peroxide-driven ethylbenzene hydroxylation and styrene epoxidation by wild-type P450st are found to be activated in weak acidic and weak basic solutions); Sulfurisphaera tokodaii [Hayakawa 2014]

Localisation:
- soluble; Saccharolobus solfataricus [Wright 1996]

Variants:
- delL151-E156 (the Km value of the mutant is about 2times lower than that of the wild-type.); Sulfurisphaera tokodaii [Matsumura 2011]
- F310A/A320Q (site-directed mutagenesis, the mutant exhibits a 30 mV positive shift in redox potential for the FeIII/FeII couple compared with wild-type P450st due to weakening of the electron-donating effect (push effect) of the proximal thiolate in the mutant. This result indicates that the electron density around the heme is decreased, and thus the Lewis acidity of the heme is expected to be increased. Mutant F310A/A320Q maintains higher thermal stability than typical P450s); Sulfurisphaera tokodaii [Hayakawa 2014]

Subunits:
- x * 43000, SDS-PAGE; Sulfurisphaera tokodaii [Oku 2004]

Molecular weight:
- 43000 Da (F-G loop deletion mutant enzyme delLL151-E156); Sulfurisphaera tokodaii [Matsumura 2011]

pH optimum:
- 10 (second optimum); Sulfurisphaera tokodaii [Hayakawa 2014]
- 5 (first optimum); Sulfurisphaera tokodaii [Hayakawa 2014]
- 7 (assay at); Sulfurisphaera tokodaii [Matsumura 2011]
- 8.5; Sulfolobus acidocaldarius [Rabe 2008]

pH range:
- 3-12 (activity range, profile overview. Analysis of pH dependencies of wild-type and mutant enzymes); Sulfurisphaera tokodaii [Hayakawa 2014]

Temperature optimum:
- 25 °C (assay at); Sulfurisphaera tokodaii [Matsumura 2011, Hayakawa 2014]
- 75 °C; Sulfolobus acidocaldarius [Rabe 2008]

Temperature range:
- 20-80 °C (a clear redox response is observed at even 80°C); Sulfurisphaera tokodaii [Oku 2004]
- 25 °C (about 10% of the activy at 75°C); Sulfolobus acidocaldarius [Rabe 2008]

Thermal stability:
- 75 °C (5 min, no loss of activity); Sulfolobus acidocaldarius [Rabe 2008]
- 80 °C (stable at); Sulfurisphaera tokodaii [Oku 2004]
- 91 °C (melting temperature, irreversible); Saccharolobus solfataricus [McLean 1998]

Stability:
- exhibits remarkable thermo- and pressure stability, i.e. a hydrostatic pressure up to 2 kbar; Saccharolobus solfataricus [McLean 1998]

Crystal structure:
- molecular modeling of structure; Saccharolobus solfataricus [McLean 1998]
- vapor diffusion method using a protein solution (15 mg/ml) and a reservoir solution (30% (w/v) polyethylene glycol 4000, 200 mM lithium sulfate monohydrate and 100 mM Tris-HCl, pH 8.5); Sulfurisphaera tokodaii [Oku 2004]
- vapour diffusion method, X-ray crystallography at a resolution of 1.94 A reveals a sufficiently large heme pocket for NAD(P)H binding and a novel contiguous channel from the active site to bulk solvent in the distal heme pocket. The mutant shows a higher affinity for NADH compared with the wild-type because the mutant has a more widely open distal pocket for NAD(P)H binding; Sulfurisphaera tokodaii [Matsumura 2011]

Cloning:
- expression in Escherichia coli; Sulfurisphaera tokodaii [Oku 2004]
- wild-type enzyme and F-G loop deletion mutant enzyme delLL151-E156, overexpression in Escherichia coli; Sulfurisphaera tokodaii [Matsumura 2011]

Purification:
- using a heat denaturation step, ammonium sulfate precipitation (30-50%), a size exclusion column, and an HPLC anion exchange column; Saccharolobus solfataricus [McLean 1998]

Application:
- synthesis (coexpression of 5-aminolevulinic acid synthase (ALAS) from Rhodobacter capsulatus improves the heterologous production of CYP119. Coexpression of ALAS increases the amount of heterologous CYP119 isolated and the ratio of its holo form. The ratio of holo-CYP119 resulting from the coexpression of ALAS in Escherichia coli is 99%, whereas that from cells expressing CYP119 exclusively is 66%); Sulfolobus acidocaldarius [Honda 2018]

Names used:
- CYP119; Sulfurisphaera tokodaii, Sulfolobus acidocaldarius, Saccharolobus solfataricus [Oku 2004, Honda 2018, McLean 1998]
- cytochrome P450 119; Sulfurisphaera tokodaii [Oku 2004]
- P450st; Sulfurisphaera tokodaii [Matsumura 2011, Hayakawa 2014]

References:
[Matsumura 2011] Matsumura, H.; Matsuda, K.; Nakamura, N.; Ohtaki, A.; Yoshida, H.; Kamitori, S.; Yohda, M.; Ohno, H. Monooxygenation by a thermophilic cytochrome P450 via direct electron donation from NADH (2011), Metallomics, 3, 389-395.
[Hayakawa 2014] Hayakawa, S.; Matsumura, H.; Nakamura, N.; Yohda, M.; Ohno, H. Identification of the rate-limiting step of the peroxygenase reactions catalyzed by the thermophilic cytochrome P450 from Sulfolobus tokodaii strain 7 (2014), FEBS J., 281, 1409-1416 .
[Oku 2004] Oku, Y.; Ohtaki, A.; Kamitori, S.; Nakamura, N.; Yohda, M.; Ohno, H.; Kawarabayasi, Y. Structure and direct electrochemistry of cytochrome P450 from the thermoacidophilic crenarchaeon, Sulfolobus tokodaii strain 7 (2004), J. Inorg. Biochem., 98, 1194-1199 .
[Honda 2018] Honda, Y.; Nanasawa, K.; Fujii, H. Coexpression of 5-aminolevulinic acid synthase gene facilitates heterologous production of thermostable cytochrome P450, CYP119, in holo form in Escherichia coli (2018), ChemBioChem, 19, 2156-2159 .
[McLean 1998] McLean, M.A.; Maves, S.A.; Weiss, K.A.; Krepich, S.; Sligar, S.G. Characterization of a cytochrome P450 from the acidothermophilic archaea Sulfolobus solfataricus (1998), Biochem. Biophys. Res. Commun., 252, 166-172 .
[Rabe 2008] Rabe, K.; Kiko, K.; Niemeyer, C.M. Characterization of the peroxidase activityof CYP119, a thermostable P450 from Sulfolobus acidocaldarius (2008), ChemBioChem, 9, 420-425 .
[Wright 1996] Wright, R.L.; Harris, K.; Solow, B.; White, R.H.; Kennelly, P.J. Cloning of a potential cytochrome P450 from the archaeon Sulfolobus solfataricus (1996), FEBS Lett., 384, 235-239 .